A KEGG ortholog group

## Functional classification
* KEGG Orthology (KO) > Brite Hierarchies > Protein families: metabolism > Peptidases and inhibitors
* KEGG Orthology (KO) > Brite Hierarchies > Protein families: genetic information processing > Membrane trafficking
* Enzymes > 3. Hydrolases > 3.4  Acting on peptide bonds (peptidases) > 3.4.11  Aminopeptidases > 3.4.11.22  this ortholog
* Peptidases and inhibitors > Metallo peptidases > Family M18
* Membrane trafficking > Autophagy > Cytoplasm to vacuolar targeting (CVT) pathway > Selective cargos

Name of this ortholog: aminopeptidase I
KEGG ortholog K01268
Symbol: LAP4
EC: 3.4.11.22

## Genes in model organisms
* Saccharomyces cerevisiae (budding yeast): APE1

## Cross-references
* COG: COG1362

## References
* Chang YH and Smith JA. Molecular cloning and sequencing of genomic DNA encoding aminopeptidase I from Saccharomyces cerevisiae. J Biol Chem 264:6979-83 (1989) PMID:2651436
* Morales Quinones M et al. Propeptide of aminopeptidase 1 protein mediates aggregation and vesicle formation in cytoplasm-to-vacuole targeting pathway. J Biol Chem 287:10121-33 (2012) doi:10.1074/jbc.M111.311696
